2-keto-L-gulonate biosynthesis

Organisms with evidence: Gluconobacter thailandicus, Gluconobacter oxydans
Source: MetaCyc
The source copy stores no step order; order and directions below are inferred from shared metabolites.

Reaction steps:
1. D-sorbitol + an oxidized unknown electron carrier => keto-L-sorbose + a reduced unknown electron carrier (EC 1.1.99.21; D-SORBITOL-DEHYDROGENASE-RXN)
   enzyme: D-sorbitol dehydrogenase [Gluconobacter thailandicus], encoded by sldA (Q8KIL1) + sldB (Q8L1D5); cofactors: pyrroloquinoline quinone
2. keto-L-sorbose + an oxidized unknown electron carrier => L-sorbosone + a reduced unknown electron carrier (EC 1.1.99.32; RXN-8782)
   enzyme: L-sorbose dehydrogenase, gene not recorded (protein L-sorbose/L-sorbosone dehydrogenase 64.5 kD subunit + L-sorbose/L-sorbosone dehydrogenase 62.5 kD subunit)
   enzyme: L-sorbose dehydrogenase [Gluconobacter oxydans], encoded by BAA13144 (Q47944); cofactors: FAD; activated by Co2+ (allosteric), Fe3+ (allosteric); inhibited by quinine, Cu2+, iodoacetate; located in inner membrane (sensu Gram-negative Bacteria)
3. L-sorbosone => L-sorbosone 2,6-lactone (RXN-8779; spontaneous)
4. L-sorbosone 2,6-lactone + H2O + NAD+ => 2-keto-L-gulonate + NADH + 2 H+ (EC 1.1.1.M58; RXN-9069)
   enzyme: L-sorbosone dehydrogenase, gene not recorded (protein L-sorbose/L-sorbosone dehydrogenase 64.5 kD subunit + L-sorbose/L-sorbosone dehydrogenase 62.5 kD subunit); cofactors: pyrroloquinoline quinone; inhibited by Mn2+, Fe3+, N-ethylmaleimide, Zn2+, iodoacetate, EGTA, Fe2+, EDTA, Co2+, Cu2+, Ni2+, hydroxylamine
   enzyme: L-sorbosone dehydrogenase [Gluconobacter oxydans], encoded by BAA13145 (Q47943); activated by Fe2+ (allosteric), Mg2+ (allosteric); inhibited by N-ethylmaleimide, Cu2+; located in cytosol

Genes (4): sldA, sldB, BAA13144, BAA13145

Identifier: PWY-5782
Synonyms: 2-keto-L-gulonate biosynthesis,2-keto-gulonate biosynthesis,2-dehydro-gulonate biosynthesis
Pathway class: Carbohydrate Biosynthesis
Expected taxonomic range: Bacteria
